Reaction: NADP+ + GDP-L-rhamnose <-> H+ + NADPH + GDP-4-oxo-L-rhamnose (SABIO-RK)